Kainic Acid (part 1 of 2)
Rattus norvegicus, Comparative Toxicogenomics Database, MeSH D007608

Kainic Acid results in increased expression of mRNA:
- Alox5ap, Bag3, Bax, Capns1, Casp3, Ccl2, Cd68, Cdc42, Cited2, Cycs, Diablo, Fosl2, Gfap, Homer1, Junb, Kalrn, Kras, Nr4a1, Nr4a2, Nr4a3, Ntn1, Ntrk2, Rac1, Rad23a, Rhoa, Sema4d, Tnf, Xpa (PMID 19700661)
- Fgf2, Fgf5, Fgfr1 (PMID 7649223)
- Hmox1, Il1b, Mt1a (PMID 7655348)
- Abcb1a, Abcb1b (PMID 14706787)
- C1qb, Clu (PMID 7870303)
- Chgb, Npy (PMID 9427505)
- Cnr1, Cnrip1 (PMID 22079489)
- Fos, Jun (PMID 15723099)
- Gad1, Gad2 (PMID 16797850)
- Hmgb1, Tlr4 (PMID 36669621)
- Pdyn, Penk (PMID 8417141)
- Arc (PMID 17632064)
- Bdnf (PMID 11279263)
- Crhr1 (PMID 12093084)
- Gadd45a (PMID 20955365)
- Gap43 (PMID 8774942)
- Gria3 (PMID 7529610)
- Naip6 (PMID 12547647)
- Nos1 (PMID 18375135)
- Nos2 (PMID 17827730)
- Ptgs2 (PMID 11168565)
- Trh (PMID 10443546)

Kainic Acid results in increased expression of protein:
- Aif1, Atg5, Becn1, Ctsb, Ctsd (PMID 32057834)
- Il1b, Il6, Ptgs2, Tnf (PMID 31430510)
- Bax, Casp3, Gfap (PMID 18711747)
- Abcb1a, Abcb1b (PMID 14706787)
- Arc, Eif4a3 (PMID 17632064)
- C1qb, Clu (PMID 7870303)
- Ccne1, Cdk2 (PMID 12941380)
- Fos, Jun (PMID 15723099)
- Gadd45a, Tp53 (PMID 20955365)
- Nos1, Nos2 (PMID 18375135)
- Bdnf (PMID 11279263)
- Kcnc2 (PMID 7643197)
- Naip6 (PMID 12547647)
- Ppp1r9b (PMID 17443789)
- Rest (PMID 21905079)
- Sirt1 (PMID 18538940)
- Slc1a2 (PMID 28257918)
- Slc8a3 (PMID 20928830)
- Sod2 (PMID 10686417)
- Tlr4 (PMID 36669621)
- Uchl1 (PMID 22790971)

Kainic Acid results in decreased expression of protein:
- Epor, Jak2 (PMID 18711747)
- Gria1, Nos1 (PMID 17585341)
- Hcn1, Kcnc4 (PMID 21905079)
- Sqstm1, Tigar (PMID 32057834)
- Adnp (PMID 18375135)
- Cck (PMID 7774662)
- Il10 (PMID 15591643)
- Sod2 (PMID 10686417)
- Tac1 (PMID 6205719)
- Trhr (PMID 10443546)

Kainic Acid results in decreased expression of mRNA:
- Atf7ip, Ncam1, Otx2, Pak3, Vamp7 (PMID 19700661)
- Gria1, Gria2, Gria3 (PMID 7529610)
- Bcl2, Glul (PMID 31430510)
- Adnp (PMID 18375135)
- Hcn1 (PMID 21905079)
- Trh (PMID 10443546)

Kainic Acid results in decreased activity of protein:
- Cat, Gsr (PMID 31430510)
- Aco2 (PMID 11520895)

Kainic Acid results in increased activity of protein:
- Casp3 (PMID 31430510)
- Parp1 (PMID 28704930)

Kainic Acid affects the expression of mRNA:
- Egr1 (PMID 19700661)
- Pdyn (PMID 1465197)

Kainic Acid results in increased secretion of protein:
- Il1b (PMID 11306611)
- Nefl (PMID 34677616)

Kainic Acid results in increased expression of protein modified form:
- Map1lc3b (PMID 32057834)
- Sptan1 (PMID 22790971)

Kainic Acid results in increased expression of:
- Ptgs2 (PMID 12618123)
- Slc11a2 (PMID 16552559)

Kainic Acid results in increased methylation of gene:
- Gria2 (PMID 24098468)

Kainic Acid affects the expression of:
- Grin1 (PMID 23159308)

Kainic Acid results in increased cleavage of protein:
- Slc8a3 (PMID 17585341)

Interactions in context:
- 6-Cyano-7-nitroquinoxaline-2,3-dione inhibits the reaction [Kainic Acid results in decreased activity of ACO2 protein] (PMID 11520895)
- manganese(III)-tetrakis(4-benzoic acid)porphyrin inhibits the reaction [Kainic Acid results in decreased activity of ACO2 protein] (PMID 11520895)
- Enzyme Inhibitors inhibits the reaction [Kainic Acid results in decreased expression of ADNP protein] (PMID 18375135)
- NADP inhibits the reaction [Kainic Acid results in increased expression of AIF1 protein] (PMID 32057834)
- [Raloxifene Hydrochloride co-treated with Kainic Acid] results in increased expression of APEX1 mRNA (PMID 16120186)
- NADP inhibits the reaction [Kainic Acid results in increased expression of ATG5 protein] (PMID 32057834)
- oridonin inhibits the reaction [Kainic Acid results in increased expression of BAX mRNA] (PMID 31430510)
- oridonin inhibits the reaction [Kainic Acid results in decreased expression of BCL2 mRNA] (PMID 31430510)
- [Curcumin co-treated with Manganese] inhibits the reaction [Kainic Acid results in increased expression of BDNF mRNA] (PMID 17827730)
- [diacetylcurcumin co-treated with Manganese] inhibits the reaction [Kainic Acid results in increased expression of BDNF mRNA] (PMID 17827730)
- NADP inhibits the reaction [Kainic Acid results in increased expression of BECN1 protein] (PMID 32057834)
- Phenobarbital inhibits the reaction [Kainic Acid results in increased expression of C1QB mRNA] (PMID 7870303)
- oridonin inhibits the reaction [Kainic Acid results in increased activity of CASP3 protein] (PMID 31430510)
- oridonin inhibits the reaction [Kainic Acid results in decreased activity of CAT protein] (PMID 31430510)
- Phenobarbital inhibits the reaction [Kainic Acid results in increased expression of CLU mRNA] (PMID 7870303)
- NADP inhibits the reaction [Kainic Acid results in increased expression of CTSB protein] (PMID 32057834)
- NADP inhibits the reaction [Kainic Acid results in increased expression of CTSD protein] (PMID 32057834)
- [Curcumin co-treated with Manganese] inhibits the reaction [Kainic Acid results in increased expression of FOS protein] (PMID 17827730)
- Dextromethorphan inhibits the reaction [Kainic Acid results in increased expression of FOS mRNA] (PMID 15723099)
- Dextromethorphan inhibits the reaction [Kainic Acid results in increased expression of FOS protein] (PMID 15723099)
- [diacetylcurcumin co-treated with Manganese] inhibits the reaction [Kainic Acid results in increased expression of FOS protein] (PMID 17827730)
- Diazepam inhibits the reaction [Kainic Acid results in increased expression of FOS protein] (PMID 8417141)
- dimemorfan inhibits the reaction [Kainic Acid results in increased expression of FOS mRNA] (PMID 15723099)
- dimemorfan inhibits the reaction [Kainic Acid results in increased expression of FOS protein] (PMID 15723099)
- N-(2-(3,4-Dichlorphenyl)ethyl)-N,N',N'-trimethyl-1,2-ethandiamin inhibits the reaction [Dextromethorphan inhibits the reaction [Kainic Acid results in increased expression of FOS mRNA]] (PMID 15723099)
- N-(2-(3,4-Dichlorphenyl)ethyl)-N,N',N'-trimethyl-1,2-ethandiamin inhibits the reaction [Dextromethorphan inhibits the reaction [Kainic Acid results in increased expression of FOS protein]] (PMID 15723099)
- N-(2-(3,4-Dichlorphenyl)ethyl)-N,N',N'-trimethyl-1,2-ethandiamin inhibits the reaction [dimemorfan inhibits the reaction [Kainic Acid results in increased expression of FOS mRNA]] (PMID 15723099)
- N-(2-(3,4-Dichlorphenyl)ethyl)-N,N',N'-trimethyl-1,2-ethandiamin inhibits the reaction [dimemorfan inhibits the reaction [Kainic Acid results in increased expression of FOS protein]] (PMID 15723099)
- Pentobarbital inhibits the reaction [Kainic Acid results in increased expression of FOS protein] (PMID 8417141)
- [Phenytoin co-treated with Drugs, Chinese Herbal] inhibits the reaction [Kainic Acid results in increased expression of FOS mRNA] (PMID 8758711)
- SIGMAR1 protein affects the reaction [Dextromethorphan inhibits the reaction [Kainic Acid results in increased expression of FOS mRNA]] (PMID 15723099)
- SIGMAR1 protein affects the reaction [Dextromethorphan inhibits the reaction [Kainic Acid results in increased expression of FOS protein]] (PMID 15723099)
- SIGMAR1 protein affects the reaction [dimemorfan inhibits the reaction [Kainic Acid results in increased expression of FOS mRNA]] (PMID 15723099)
- SIGMAR1 protein affects the reaction [dimemorfan inhibits the reaction [Kainic Acid results in increased expression of FOS protein]] (PMID 15723099)
- Valproic Acid inhibits the reaction [Kainic Acid results in increased expression of FOS protein] (PMID 8417141)
- Dizocilpine Maleate inhibits the reaction [Kainic Acid results in increased expression of GAP43 mRNA] (PMID 8774942)
- Pentobarbital inhibits the reaction [Kainic Acid results in increased expression of GAP43 mRNA] (PMID 8774942)
- NADP inhibits the reaction [Kainic Acid results in increased expression of GFAP protein] (PMID 32057834)
- oridonin inhibits the reaction [Kainic Acid results in decreased expression of GLUL mRNA] (PMID 31430510)
- 2-(2-(4-(4-nitrobenzyloxy)phenyl)ethyl)isothiourea methanesulfonate inhibits the reaction [Kainic Acid results in decreased expression of GRIA1 protein] (PMID 17585341)
- Kainic Acid binds to and results in increased activity of GRIA1 protein (PMID 11812690)
- Urethane inhibits the reaction [Kainic Acid binds to and results in increased activity of GRIA1 protein] (PMID 11812690)
- Kainic Acid binds to and results in increased activity of GRIA2 protein (PMID 11812690)
- Urethane inhibits the reaction [Kainic Acid binds to and results in increased activity of GRIA2 protein] (PMID 11812690)
- oridonin inhibits the reaction [Kainic Acid results in decreased activity of GSR protein] (PMID 31430510)
- Kainic Acid promotes the reaction [REST protein binds to HCN1 intron] (PMID 21905079)
- REST mutant form inhibits the reaction [Kainic Acid promotes the reaction [REST protein binds to HCN1 intron]] (PMID 21905079)
- REST mutant form inhibits the reaction [Kainic Acid results in decreased expression of HCN1 mRNA] (PMID 21905079)
- REST mutant form inhibits the reaction [Kainic Acid results in decreased expression of HCN1 protein] (PMID 21905079)
- Kainic Acid results in increased expression of and affects the localization of HMGB1 protein (PMID 36669621)
- perampanel inhibits the reaction [Kainic Acid results in increased expression of and affects the localization of HMGB1 protein] (PMID 36669621)
- Minocycline inhibits the reaction [Kainic Acid results in increased secretion of IL1B protein] (PMID 11306611)
- oridonin inhibits the reaction [Kainic Acid results in increased expression of IL1B protein] (PMID 31430510)
- perampanel inhibits the reaction [Kainic Acid results in increased expression of IL1B protein] (PMID 36669621)
- oridonin inhibits the reaction [Kainic Acid results in increased expression of IL6 protein] (PMID 31430510)
- [Curcumin co-treated with Manganese] inhibits the reaction [Kainic Acid results in increased expression of JUN mRNA] (PMID 17827730)
- Dextromethorphan inhibits the reaction [Kainic Acid results in increased expression of JUN mRNA] (PMID 15723099)
- Dextromethorphan inhibits the reaction [Kainic Acid results in increased expression of JUN protein] (PMID 15723099)
- [diacetylcurcumin co-treated with Manganese] inhibits the reaction [Kainic Acid results in increased expression of JUN mRNA] (PMID 17827730)
- Diazepam inhibits the reaction [Kainic Acid results in increased expression of JUN protein] (PMID 8417141)
- dimemorfan inhibits the reaction [Kainic Acid results in increased expression of JUN mRNA] (PMID 15723099)
- dimemorfan inhibits the reaction [Kainic Acid results in increased expression of JUN protein] (PMID 15723099)
- N-(2-(3,4-Dichlorphenyl)ethyl)-N,N',N'-trimethyl-1,2-ethandiamin inhibits the reaction [Dextromethorphan inhibits the reaction [Kainic Acid results in increased expression of JUN mRNA]] (PMID 15723099)
- N-(2-(3,4-Dichlorphenyl)ethyl)-N,N',N'-trimethyl-1,2-ethandiamin inhibits the reaction [Dextromethorphan inhibits the reaction [Kainic Acid results in increased expression of JUN protein]] (PMID 15723099)
- N-(2-(3,4-Dichlorphenyl)ethyl)-N,N',N'-trimethyl-1,2-ethandiamin inhibits the reaction [dimemorfan inhibits the reaction [Kainic Acid results in increased expression of JUN mRNA]] (PMID 15723099)
- N-(2-(3,4-Dichlorphenyl)ethyl)-N,N',N'-trimethyl-1,2-ethandiamin inhibits the reaction [dimemorfan inhibits the reaction [Kainic Acid results in increased expression of JUN protein]] (PMID 15723099)
- Pentobarbital inhibits the reaction [Kainic Acid results in increased expression of JUN protein] (PMID 8417141)
- SIGMAR1 protein affects the reaction [Dextromethorphan inhibits the reaction [Kainic Acid results in increased expression of JUN mRNA]] (PMID 15723099)
- SIGMAR1 protein affects the reaction [Dextromethorphan inhibits the reaction [Kainic Acid results in increased expression of JUN protein]] (PMID 15723099)
- SIGMAR1 protein affects the reaction [dimemorfan inhibits the reaction [Kainic Acid results in increased expression of JUN mRNA]] (PMID 15723099)
- SIGMAR1 protein affects the reaction [dimemorfan inhibits the reaction [Kainic Acid results in increased expression of JUN protein]] (PMID 15723099)
- Valproic Acid inhibits the reaction [Kainic Acid results in increased expression of JUN protein] (PMID 8417141)
- Kainic Acid promotes the reaction [Nicotine results in decreased activity of KNG1 protein alternative form] (PMID 7807204)
- NADP inhibits the reaction [Kainic Acid results in increased expression of MAP1LC3B protein modified form] (PMID 32057834)
- 2-(2-(4-(4-nitrobenzyloxy)phenyl)ethyl)isothiourea methanesulfonate inhibits the reaction [Kainic Acid results in decreased expression of NOS1 protein] (PMID 17585341)
- [Curcumin co-treated with Manganese] inhibits the reaction [Kainic Acid results in increased expression of NOS2 mRNA] (PMID 17827730)
- Curcumin inhibits the reaction [Kainic Acid results in increased expression of NOS2 mRNA] (PMID 17827730)
- [diacetylcurcumin co-treated with Manganese] inhibits the reaction [Kainic Acid results in increased expression of NOS2 mRNA] (PMID 17827730)
- Thiopental inhibits the reaction [Kainic Acid results in increased expression of NPY mRNA] (PMID 9427505)
- Diazepam inhibits the reaction [Kainic Acid results in increased expression of PDYN mRNA] (PMID 8417141)
- Kainic Acid results in decreased cleavage of and results in decreased secretion of PDYN protein (PMID 1465197)
- Pentobarbital inhibits the reaction [Kainic Acid results in increased expression of PDYN mRNA] (PMID 8417141)
- Valproic Acid inhibits the reaction [Kainic Acid results in increased expression of PDYN mRNA] (PMID 8417141)
- Diazepam inhibits the reaction [Kainic Acid results in increased expression of PENK mRNA] (PMID 8417141)
- Pentobarbital inhibits the reaction [Kainic Acid results in increased expression of PENK mRNA] (PMID 8417141)
- Thiopental inhibits the reaction [Kainic Acid results in increased expression of PENK mRNA] (PMID 9427505)
- Valproic Acid inhibits the reaction [Kainic Acid results in increased expression of PENK mRNA] (PMID 8417141)
- [Curcumin co-treated with Manganese] inhibits the reaction [Kainic Acid results in increased expression of PTGS2 mRNA] (PMID 17827730)
- [diacetylcurcumin co-treated with Manganese] inhibits the reaction [Kainic Acid results in increased expression of PTGS2 mRNA] (PMID 17827730)
- oridonin inhibits the reaction [Kainic Acid results in increased expression of PTGS2 protein] (PMID 31430510)
- Ceftriaxone promotes the reaction [Kainic Acid results in increased expression of SLC1A2 protein] (PMID 28257918)
- 2-(2-(4-(4-nitrobenzyloxy)phenyl)ethyl)isothiourea methanesulfonate inhibits the reaction [Kainic Acid results in increased cleavage of SLC8A3 protein] (PMID 17585341)
- NADP inhibits the reaction [Kainic Acid results in decreased expression of SQSTM1 protein] (PMID 32057834)
- NADP inhibits the reaction [Kainic Acid results in decreased expression of TIGAR protein] (PMID 32057834)
- perampanel inhibits the reaction [Kainic Acid results in increased expression of TLR4 protein] (PMID 36669621)
- oridonin inhibits the reaction [Kainic Acid results in increased expression of TNF protein] (PMID 31430510)

Effects on cell and tissue processes:
- Bicuculline inhibits the reaction [Propofol inhibits the reaction [Kainic Acid results in increased apoptotic chromosome condensation]], in Spinal Cord, Cells, Cultured (PMID 26947011)
- Bicuculline promotes the reaction [Kainic Acid results in increased apoptotic chromosome condensation], in Spinal Cord, Cells, Cultured (PMID 26947011)
- Kainic Acid results in increased apoptotic chromosome condensation, in Spinal Cord, Cells, Cultured (PMID 26947011)
- Kainic Acid results in increased apoptotic chromosome condensation, in CA1 Region, Hippocampal, Neurons (PMID 28704930)
- Kainic Acid results in increased apoptotic chromosome condensation, in CA3 Region, Hippocampal, Neurons (PMID 28704930)
- N-(oxo-5,6-dihydrophenanthridin-2-yl)-N,N-dimethylacetamide hydrochloride inhibits the reaction [Kainic Acid results in increased apoptotic chromosome condensation], in CA1 Region, Hippocampal, Neurons (PMID 28704930)
- Propofol inhibits the reaction [Kainic Acid results in increased apoptotic chromosome condensation], in Spinal Cord, Cells, Cultured (PMID 26947011)
- Strychnine promotes the reaction [Kainic Acid results in increased apoptotic chromosome condensation], in Spinal Cord, Cells, Cultured (PMID 26947011)
- Kainic Acid results in increased apoptotic process, in CA1 Region, Hippocampal (PMID 10877830)
- Kainic Acid results in increased apoptotic process, in Dentate Gyrus (PMID 10877830)
- Kainic Acid results in increased apoptotic process, in Amygdala (PMID 10877830)
- Kainic Acid results in increased apoptotic process, in Cerebellum, Neurons (PMID 10877830)
- Kainic Acid results in increased apoptotic process, in Cerebral Cortex, Neurons (PMID 10877830, 9928847)
